EC 3.5.1.40: acylagmatine amidase (BRENDA)
Reaction: benzoylagmatine + H2O = benzoate + agmatine
Class: Hydrolases > Acting on carbon-nitrogen bonds, other than peptide bonds > In linear amides
Synonyms: acylagmatine amidohydrolase, acylagmatine deacylase

Takahashi, Y.; Shirai, T.; Ishii, S. Characterizations of acylagmatine amidohydrolase and carboxypeptidase from Fusarium anguioides (1975), J. Biochem., 77, 823-830.
Organisms: Fusarium anguioides
Substrates and products: bleomycin B2 + H2O -> bleomycinic acid + agmatine (specific with respect to the alkyl-chain length of the substrate)
Inhibitors (-): 1,10-phenanthroline (84% inhibition at 50 mM); benzoyl-L-Arg-ethylester (Ki: 3.6 mM); benzoyl-L-Arg-NH2 (Ki: 5 mM); Co2+ (74% inhibition at 10 mM); Ni2+ (85% inhibition at 10 mM); p-chloromercuribenzoic acid (77% inhibition at 0.1 mM, restored by addition of cysteine or 2-mercaptoethanol); Zn2+ (95% inhibition at 10 mM)
Ki: 3.6 mM for benzoyl-L-Arg-ethylester; 5 mM for benzoyl-L-Arg-NH2
Specific activity: 2.7 µmol/min/mg
Source tissue: cell culture
Molecular weight: 65000 Da (gel filtration)
pH optimum: 8
Purification: partial

Umezawa, H.; Takahashi, Y.; Fujii, A.; Saino, T.; Shirai, T.; Takita, T. Preparation of bleomycinic acid: Hydrolysis of bleomycin B2 by a Fusarium acylagmatine amidohydrolase (1973), J. Antibiot., 26, 117-119.
Organisms: Fusarium anguioides
Substrates and products: acetyl agmatine + H2O -> acetic acid + agmatine; benzoyl agmatine + H2O -> benzoic acid + agmatine; bleomycin B2 + H2O -> bleomycinic acid + agmatine; propionyl agmatine + H2O -> propionic acid + agmatine
KM: 0.22 mM for benzoyl agmatine; 0.8 mM for bleomycin B2; 1.33 mM for acetyl agmatine; 2 mM for propionyl agmatine
Specific activity: 0.14 µmol/min/mg
Localisation: cytosol
Source tissue: cell culture
Purification: partial